MNXR205439: reaction in the MetaNetX namespace

Reaction: (S)-carnitine (MNXM1105736) + (11Z,14Z)-eicosadienoyl-CoA (MNXM1371294) = (11Z,14Z)-eicosadienoylcarnitine (MNXM1368298) + CoA (MNXM727276)
Mass and charge balanced.
Compounds:
- (S)-carnitine (MNXM1105736; chebi:11060), C7H15NO3, charge 0, SMILES C[N+](C)(C)C[C@@H](O)CC(=O)[O-]
- (11Z,14Z)-eicosadienoyl-CoA (MNXM1371294; chebi:76410), C41H66N7O17P3S, charge -4, SMILES CCCCC/C=C\C/C=C\CCCCCCCCCC(=O)SCCNC(=O)CCNC(=O)[C@H](O)C(C)(C)COP(=O)([O-])OP(=O)([O-])OC[C@H]1O[C@@H](N2C=NC3=C2N=CN=C3N)[C@H](O)[C@@H]1OP(=O)([O-])[O-]
- (11Z,14Z)-eicosadienoylcarnitine (MNXM1368298; chebi:73119), C27H49NO4, charge 0, SMILES CCCCC/C=C\C/C=C\CCCCCCCCCC(=O)OC(CC(=O)[O-])C[N+](C)(C)C
- CoA (MNXM727276; chebi:57287), C21H32N7O16P3S, charge -4, SMILES CC(C)(COP(=O)([O-])OP(=O)([O-])OC[C@H]1O[C@@H](N2C=NC3=C2N=CN=C3N)[C@H](O)[C@@H]1OP(=O)([O-])[O-])[C@@H](O)C(=O)NCCC(=O)NCCS

The same reaction in each source database:
- VMH HMR_2768: L-Carnitine + cis,cis-11,14-eicosadienoyl-CoA => Coenzyme A + 11Z,14Z-Eicosadienoylcarnitine
- VMH HMR_2770: L-Carnitine + cis,cis-11,14-eicosadienoyl-CoA => Coenzyme A + 11Z,14Z-Eicosadienoylcarnitine
- VMH HMR_2901: L-Carnitine + cis,cis-11,14-eicosadienoyl-CoA => Coenzyme A + 11Z,14Z-Eicosadienoylcarnitine
